Curated chemical-gene interactions, Comparative Toxicogenomics Database
Organism: Homo sapiens

The compound results in decreased activity of protein:
- ABCB11 (PMID 15618715)

The compound results in increased activity of protein:
- CASP3 (PMID 30876886)

Interactions in context:
- [the compound co-treated with IL1B protein] results in increased activity of CASP3 protein (PMID 30876886)
- [the compound co-treated with IL6 protein] results in increased activity of CASP3 protein (PMID 30876886)
- [the compound co-treated with [TNF protein co-treated with IL6 protein co-treated with IL1B protein]] results in increased activity of CASP3 protein (PMID 30876886)
- [the compound co-treated with TNF protein] results in increased activity of CASP3 protein (PMID 30876886)
- [TNF protein co-treated with IL6 protein co-treated with IL1B protein] promotes the reaction [the compound results in increased activity of CASP3 protein] (PMID 30876886)

Effects on cell and tissue processes:
- [the compound affects efflux transmembrane transporter activity] which results in decreased export of Taurocholic Acid, in Hepatocytes, Cell Line, Tumor (PMID 30876886)

Compound: Cloxacillin (MeSH D003023)
